Organism: Mycoplasma genitalium G37
Source: MgenCyc 16.0

Steps:
1. L-Glutamate [c] + 3-(4-Hydroxyphenyl)pyruvate [c] <=> 2-Oxoglutarate [c] + L-tyrosine [c] (EC 2.6.1.57)
   no enzyme is linked to this step in the database
2. L-Glutamate [c] + phenylpyruvate [c] <=> 2-Oxoglutarate [c] + L-phenylalanine [c] (EC 2.6.1.57)
   no enzyme is linked to this step in the database

This is the pathway Tyrosine, Tryptophan, and Phenylalanine Metabolism

Identifier: TYR_TRP_PHE_METABOLISM
Pathway class: Pathway
